Histamine (part 2 of 2)
Homo sapiens, Comparative Toxicogenomics Database, MeSH D006632

- Ranitidine inhibits the reaction [Histamine inhibits the reaction [IL18 protein results in decreased expression of IL10 protein]] (PMID 11752121)
- Terfenadine inhibits the reaction [Histamine results in increased expression of IL10 protein] (PMID 12925206)
- Famotidine inhibits the reaction [Histamine inhibits the reaction [IL18 protein results in increased expression of [IL12A protein binds to IL12B protein]]] (PMID 11752121, 12364868)
- Histamine inhibits the reaction [IL18 protein results in increased expression of [IL12A protein binds to IL12B protein]] (PMID 11752121, 12364868)
- Ranitidine inhibits the reaction [Histamine inhibits the reaction [IL18 protein results in increased expression of [IL12A protein binds to IL12B protein]]] (PMID 11752121)
- Ranitidine inhibits the reaction [Histamine results in decreased expression of IL12A protein] (PMID 9819373)
- Ranitidine inhibits the reaction [Histamine results in decreased expression of IL12B protein] (PMID 9819373)
- thioperamide inhibits the reaction [Histamine results in increased expression of IL16 protein] (PMID 12235264)
- Famotidine inhibits the reaction [Histamine inhibits the reaction [IL18 protein results in increased expression of TNF protein]] (PMID 11752121)
- Histamine inhibits the reaction [IL18 protein results in increased expression of TNF protein] (PMID 11752121)
- N-(2-(4-bromocinnamylamino)ethyl)-5-isoquinolinesulfonamide inhibits the reaction [Histamine results in increased expression of IL18 protein] (PMID 16723495)
- Ranitidine inhibits the reaction [Histamine inhibits the reaction [IL18 protein results in increased expression of TNF protein]] (PMID 11752121)
- [Histamine co-treated with Ionomycin co-treated with Tetradecanoylphorbol Acetate] results in decreased expression of IL2 mRNA (PMID 29594315)
- Terfenadine inhibits the reaction [Histamine results in increased expression of IL5 protein] (PMID 12925206)
- Calcimycin inhibits the reaction [Calcium promotes the reaction [Histamine results in increased expression of IL6 protein]] (PMID 11238657)
- Calcium promotes the reaction [Histamine results in increased expression of IL6 protein] (PMID 11238657)
- Diphenhydramine inhibits the reaction [Histamine results in increased expression of IL6 protein] (PMID 11336536)
- Edetic Acid inhibits the reaction [Calcium promotes the reaction [Histamine results in increased expression of IL6 protein]] (PMID 11238657)
- fexofenadine inhibits the reaction [Histamine results in increased expression of IL6 protein] (PMID 11238657)
- Glycyrrhizic Acid inhibits the reaction [Histamine results in increased expression of IL6 mRNA] (PMID 29452068)
- Glycyrrhizic Acid inhibits the reaction [Histamine results in increased secretion of IL6 protein] (PMID 29452068)
- Lipopolysaccharides promotes the reaction [Histamine results in increased expression of IL6 protein] (PMID 11336536)
- prolinedithiocarbamate inhibits the reaction [Histamine results in increased expression of IL6 mRNA] (PMID 29452068)
- prolinedithiocarbamate inhibits the reaction [Histamine results in increased secretion of IL6 protein] (PMID 29452068)
- TNF protein promotes the reaction [Histamine results in increased expression of IL6 protein] (PMID 11336536)
- LTC4S polymorphism results in decreased susceptibility to Histamine (PMID 19862937)
- Famotidine inhibits the reaction [Histamine results in increased phosphorylation of MAPK1 protein] (PMID 17656145)
- Histamine results in increased phosphorylation of and results in increased activity of MAPK1 protein (PMID 16009787)
- Hydrogen Peroxide promotes the reaction [Histamine results in increased phosphorylation of MAPK1 protein] (PMID 21179406)
- Pyrilamine inhibits the reaction [Histamine results in increased phosphorylation of and results in increased activity of MAPK1 protein] (PMID 16009787)
- RTKI cpd inhibits the reaction [Histamine results in increased phosphorylation of MAPK1 protein] (PMID 17656145)
- Famotidine inhibits the reaction [Histamine results in increased phosphorylation of MAPK3 protein] (PMID 17656145)
- Histamine results in increased phosphorylation of and results in increased activity of MAPK3 protein (PMID 16009787)
- Hydrogen Peroxide promotes the reaction [Histamine results in increased phosphorylation of MAPK3 protein] (PMID 21179406)
- Pyrilamine inhibits the reaction [Histamine results in increased phosphorylation of and results in increased activity of MAPK3 protein] (PMID 16009787)
- RTKI cpd inhibits the reaction [Histamine results in increased phosphorylation of MAPK3 protein] (PMID 17656145)
- 2-(2-amino-3-methoxyphenyl)-4H-1-benzopyran-4-one inhibits the reaction [Histamine results in increased expression of MMP1 mRNA] (PMID 17656145)
- 2-(2-amino-3-methoxyphenyl)-4H-1-benzopyran-4-one inhibits the reaction [Histamine results in increased secretion of MMP1 protein] (PMID 17656145)
- Famotidine inhibits the reaction [Histamine results in increased expression of MMP1 mRNA] (PMID 17656145)
- Famotidine inhibits the reaction [Histamine results in increased secretion of MMP1 protein] (PMID 17656145)
- RTKI cpd inhibits the reaction [Histamine results in increased expression of MMP1 mRNA] (PMID 17656145)
- RTKI cpd inhibits the reaction [Histamine results in increased secretion of MMP1 protein] (PMID 17656145)
- Chlorpheniramine inhibits the reaction [Histamine results in increased expression of MUC5AC mRNA] (PMID 17622767)
- Chlorpheniramine inhibits the reaction [Histamine results in increased expression of MUC5AC protein] (PMID 17622767)
- Glycyrrhizic Acid inhibits the reaction [Histamine results in increased expression of MUC5AC mRNA] (PMID 29452068)
- Glycyrrhizic Acid inhibits the reaction [Histamine results in increased secretion of MUC5AC protein] (PMID 29452068)
- Niflumic Acid inhibits the reaction [Histamine results in increased expression of MUC5AC mRNA] (PMID 17622767)
- Niflumic Acid inhibits the reaction [Histamine results in increased expression of MUC5AC protein] (PMID 17622767)
- prolinedithiocarbamate inhibits the reaction [Histamine results in increased expression of MUC5AC mRNA] (PMID 29452068)
- prolinedithiocarbamate inhibits the reaction [Histamine results in increased secretion of MUC5AC protein] (PMID 29452068)
- Histamine promotes the reaction [Lipopolysaccharides affects the localization of NFKB1 protein] (PMID 11336536)
- Histamine promotes the reaction [TNF protein affects the localization of NFKB1 protein] (PMID 11336536)
- Glycyrrhizic Acid inhibits the reaction [Histamine results in increased phosphorylation of NFKBIA protein] (PMID 29452068)
- Deoxyglucose promotes the reaction [STO 609 inhibits the reaction [Histamine results in increased phosphorylation of NOS2 protein]] (PMID 21145922)
- [PRKAA1 protein co-treated with PRKAA2 protein] affects the reaction [Histamine results in increased phosphorylation of NOS2 protein] (PMID 21145922)
- STK11 protein promotes the reaction [Histamine results in increased phosphorylation of NOS2 protein] (PMID 21145922)
- STO 609 inhibits the reaction [Histamine results in increased phosphorylation of NOS2 protein] (PMID 21145922)
- Cimetidine inhibits the reaction [Histamine results in increased expression of PDE4B mRNA] (PMID 11131300)
- Dexamethasone inhibits the reaction [Histamine results in increased expression of PLA2G4A mRNA] (PMID 9609743)
- Diphenhydramine inhibits the reaction [Histamine results in increased expression of PLA2G4A mRNA] (PMID 9609743)
- MK-886 inhibits the reaction [Histamine results in increased expression of PLA2G4A mRNA] (PMID 9609743)
- epigallocatechin gallate inhibits the reaction [Histamine results in increased phosphorylation of PRKCD protein] (PMID 23333628)
- Histamine results in increased phosphorylation of and affects the localization of PRKCD protein (PMID 23333628)
- Quercetin inhibits the reaction [Histamine results in increased phosphorylation of and affects the localization of PRKCD protein] (PMID 23333628)
- Histamine promotes the reaction [TLR2 results in increased expression of PTGS2] (PMID 20040740)
- Histamine promotes the reaction [[TLR2 results in increased expression of PTGS2] which results in increased chemical synthesis of Dinoprostone] (PMID 20040740)
- [alpha-fluoromethylhistamine results in decreased chemical synthesis of Histamine] which results in decreased expression of PTPRC protein (PMID 11306145)
- Glycyrrhizic Acid inhibits the reaction [Histamine results in increased phosphorylation of RELA protein] (PMID 29452068)
- Histamine promotes the reaction [Lipopolysaccharides affects the localization of RELA protein] (PMID 11336536)
- Histamine promotes the reaction [TNF protein affects the localization of RELA protein] (PMID 11336536)
- Histamine inhibits the reaction [SLC18A1 protein results in increased uptake of Serotonin] (PMID 8245983)
- Histamine inhibits the reaction [SLC22A3 protein results in increased uptake of 1-Methyl-4-phenylpyridinium] (PMID 12411423)
- SLC22A3 protein polymorphism affects the uptake of Histamine (PMID 20562519)
- SLC22A3 protein results in increased uptake of Histamine (PMID 20858707)
- SLC29A4 protein results in increased uptake of Histamine (PMID 20858707)
- Histamine inhibits the reaction [SLC47A1 protein results in increased uptake of 1-Methyl-4-phenylpyridinium] (PMID 22419765)
- Histamine inhibits the reaction [SLC47A2 protein results in increased uptake of 1-Methyl-4-phenylpyridinium] (PMID 22419765)
- STK11 protein promotes the reaction [Histamine results in increased abundance of Cyclic GMP] (PMID 21145922)
- Nedocromil inhibits the reaction [TAC1 protein results in increased secretion of Histamine] (PMID 1707400)
- TAC1 protein results in increased secretion of Histamine (PMID 1707400, 9291295)
- Theophylline inhibits the reaction [TAC1 protein results in increased secretion of Histamine] (PMID 1707400)
- Famotidine inhibits the reaction [Histamine inhibits the reaction [Lipopolysaccharides results in increased expression of TNF protein]] (PMID 12538815)
- Histamine inhibits the reaction [Lipopolysaccharides results in increased expression of TNF protein] (PMID 12538815, 14499251)
- Ranitidine inhibits the reaction [Histamine inhibits the reaction [Lipopolysaccharides results in increased expression of TNF protein]] (PMID 12538815)
- UCP2 protein results in decreased secretion of Histamine (PMID 19846869)

Effects on cell and tissue processes:
- Histamine results in increased actin filament binding, in Human Umbilical Vein Endothelial Cells (PMID 32061592)
- HRH1 protein affects the reaction [Histamine results in increased actin filament binding], in Human Umbilical Vein Endothelial Cells (PMID 32061592)
- Histamine results in increased apoptotic process, in T-Lymphocytes, Cell Line, Tumor (PMID 15301427)
- Dronabinol affects the reaction [[Histamine results in increased calcium channel activity] which results in increased abundance of Calcium], in Pluripotent Stem Cells, Cells, Cultured, Neurons, Cytosol (PMID 32733202)
- EG-018 affects the reaction [[Histamine results in increased calcium channel activity] which results in increased abundance of Calcium], in Pluripotent Stem Cells, Cells, Cultured, Neurons, Cytosol (PMID 32733202)
- Histamine results in increased calcium channel activity, in Pluripotent Stem Cells, Cells, Cultured, Neurons (PMID 32733202)
- [Histamine results in increased calcium channel activity] which results in increased abundance of Calcium, in Pluripotent Stem Cells, Cells, Cultured, Neurons, Cytosol (PMID 32733202)
- THJ-018 affects the reaction [[Histamine results in increased calcium channel activity] which results in increased abundance of Calcium], in Pluripotent Stem Cells, Cells, Cultured, Neurons, Cytosol (PMID 32733202)
- Histamine results in increased calcium ion import, in Human Umbilical Vein Endothelial Cells (PMID 32061592)
- HRH1 protein affects the reaction [Histamine results in increased calcium ion import], in Human Umbilical Vein Endothelial Cells (PMID 32061592)
- [HRH1 protein binds to Histamine] which results in increased calcium ion import, in HEK293 Cells, Intracellular Space (PMID 32061592)
- Histamine results in increased calcium ion transport, in Respiratory System, Myocytes, Smooth Muscle, Cells, Cultured (PMID 23873842)
- Quercetin inhibits the reaction [Histamine results in increased calcium ion transport], in Respiratory System, Myocytes, Smooth Muscle, Cells, Cultured (PMID 23873842)
- 1-(6-((3-methoxyestra-1,3,5(10)-trien-17-yl)amino)hexyl)-1H-pyrrole-2,5-dione inhibits the reaction [Histamine results in increased calcium-mediated signaling], in Bone and Bones, Cell Line, Tumor (PMID 15379781)
- 1-(6-((3-methoxyestra-1,3,5(10)-trien-17-yl)amino)hexyl)-1H-pyrrole-2,5-dione inhibits the reaction [Histamine results in increased calcium-mediated signaling], in Osteoblasts (PMID 15006548)
- Histamine results in increased calcium-mediated signaling, in Bone and Bones, Cell Line, Tumor (PMID 15379781)
- Histamine results in increased calcium-mediated signaling, in Osteoblasts (PMID 15006548)
- [Cimetidine co-treated with Histamine] results in decreased cell population proliferation, in Caco-2 Cells (PMID 15573918)
- Histamine results in increased cell population proliferation, in Brain, Cell Line, Tumor (PMID 8875466)
- Histamine affects establishment of endothelial barrier, in Human Umbilical Vein Endothelial Cells (PMID 32061592)
- HRH1 protein affects the reaction [Histamine affects establishment of endothelial barrier], in Human Umbilical Vein Endothelial Cells (PMID 32061592)
- [shuanghuang shengbai affects histamine metabolic process] which affects the abundance of Histamine, in Lung, Cell Line, Tumor, Serum (PMID 36933457)
- [Aspirin results in increased histamine secretion mediated by IgE immunoglobulin] which results in increased secretion of Histamine, in Basophils (PMID 24153330)
- [Benzoates results in increased histamine secretion mediated by IgE immunoglobulin] which results in increased secretion of Histamine, in Basophils (PMID 24153330)
- [Etodolac results in increased histamine secretion mediated by IgE immunoglobulin] which results in increased secretion of Histamine, in Basophils (PMID 24153330)
- [Ketoprofen results in increased histamine secretion mediated by IgE immunoglobulin] which results in increased secretion of Histamine, in Basophils (PMID 24153330)
- [Mefenamic Acid results in increased histamine secretion mediated by IgE immunoglobulin] which results in increased secretion of Histamine, in Basophils (PMID 24153330)
- [Tartrazine results in increased histamine secretion mediated by IgE immunoglobulin] which results in increased secretion of Histamine, in Basophils (PMID 24153330)
- Chlorpheniramine inhibits the reaction [Histamine results in increased inositol phosphate biosynthetic process], in HeLa Cells (PMID 23333628)
- epinastine inhibits the reaction [Histamine results in increased inositol phosphate biosynthetic process], in HeLa Cells (PMID 23333628)
- Histamine results in increased inositol phosphate biosynthetic process, in HeLa Cells (PMID 23333628)
- Histamine results in increased inositol phosphate biosynthetic process, in Respiratory System, Myocytes, Smooth Muscle, Cells, Cultured (PMID 23873842)
- Quercetin inhibits the reaction [Histamine results in increased inositol phosphate biosynthetic process], in Respiratory System, Myocytes, Smooth Muscle, Cells, Cultured (PMID 23873842)
- Histamine inhibits the reaction [N-Formylmethionine Leucyl-Phenylalanine results in increased leukocyte degranulation], in Granulocytes (PMID 24799603)
- [Colistin results in increased mast cell degranulation] which results in increased secretion of Histamine, in Mast Cells, Cell Line (PMID 31132327)
- [Polymyxin B results in increased mast cell degranulation] which results in increased secretion of Histamine, in Mast Cells, Cell Line (PMID 31132327)
- Histamine results in increased negative regulation of ion transmembrane transporter activity, in Astrocytes, Cells, Cultured (PMID 12485400)
- [Histamine results in increased negative regulation of ion transmembrane transporter activity] which results in decreased uptake of 1-Methyl-4-phenylpyridinium, in Astrocytes, Cells, Cultured (PMID 12485400)
- Histamine results in increased positive regulation of cytosolic calcium ion concentration, in Lung, Myocytes, Smooth Muscle, Cells, Cultured (PMID 27084847)
- Imiquimod inhibits the reaction [Histamine results in increased positive regulation of cytosolic calcium ion concentration], in Lung, Myocytes, Smooth Muscle, Cells, Cultured (PMID 27084847)
- 4'-O-glucosyl-5-O-methylvisamminol inhibits the reaction [[p-Methoxy-N-methylphenethylamine results in increased positive regulation of histamine secretion by mast cell] which results in increased secretion of Histamine], in Mast Cells, Cells, Cultured (PMID 31050150)
- [alpha-curcumene results in increased positive regulation of histamine secretion by mast cell] which results in increased secretion of Histamine, in Mast Cells, Cell Line (PMID 40451003)
- cimifugin inhibits the reaction [[p-Methoxy-N-methylphenethylamine results in increased positive regulation of histamine secretion by mast cell] which results in increased secretion of Histamine], in Mast Cells, Cells, Cultured (PMID 31050150)
- [p-Methoxy-N-methylphenethylamine results in increased positive regulation of histamine secretion by mast cell] which results in increased secretion of Histamine, in Mast Cells, Cells, Cultured (PMID 31050150)
- prim-O-glucosylcimifugin inhibits the reaction [[p-Methoxy-N-methylphenethylamine results in increased positive regulation of histamine secretion by mast cell] which results in increased secretion of Histamine], in Mast Cells, Cells, Cultured (PMID 31050150)
- [[MRGPRX2 results in increased susceptibility to POMC protein modified form] which results in increased positive regulation of mast cell activation] which results in increased secretion of Histamine, in Basophils, Cell Line, Tumor (PMID 31993675)
- [[MRGPRX2 results in increased susceptibility to TAC1 protein modified form] which results in increased positive regulation of mast cell activation] which results in increased secretion of Histamine, in Basophils, Cell Line, Tumor (PMID 31993675)
- [[MRGPRX2 results in increased susceptibility to Tubocurarine] which results in increased positive regulation of mast cell activation] which results in increased secretion of Histamine, in Basophils, Cell Line, Tumor (PMID 31993675)
- Clemastine inhibits the reaction [Histamine results in increased positive regulation of vascular permeability], in Human Umbilical Vein Endothelial Cells (PMID 24385420)
- Histamine results in increased positive regulation of vascular permeability, in Human Umbilical Vein Endothelial Cells (PMID 24385420)
- Methylprednisolone inhibits the reaction [Histamine results in increased positive regulation of vascular permeability], in Human Umbilical Vein Endothelial Cells (PMID 24385420)
- Histamine results in increased positive regulation of vasoconstriction, in Umbilical Arteries (PMID 29580985)
- tributyltin inhibits the reaction [Histamine results in increased positive regulation of vasoconstriction], in Umbilical Arteries (PMID 29580985)
- [Zoledronic Acid affects regulation of cellular metabolic process] which results in increased abundance of Histamine, in Kidney Tubules, Proximal, Epithelial Cells, Cell Line (PMID 28871336)
- [galangin results in decreased secretion of Histamine] which results in decreased type I hypersensitivity mediated by mast cells, in Mast Cells, Cell Line (PMID 23535185)
- bisphenol A inhibits the reaction [Histamine results in increased vasoconstriction], in Umbilical Cord, Arteries (PMID 36385337)
- Eugenol inhibits the reaction [Histamine results in increased vasoconstriction], in Umbilical Arteries (PMID 35318036)
- Histamine results in increased vasoconstriction, in Umbilical Arteries (PMID 35318036, 35321852)
- Histamine results in increased vasoconstriction, in Umbilical Cord, Arteries (PMID 36385337)
- Nifedipine inhibits the reaction [Histamine results in increased vasoconstriction], in Umbilical Arteries (PMID 35321852)
- Nifedipine inhibits the reaction [tetrabromobisphenol A inhibits the reaction [Histamine results in increased vasoconstriction]], in Umbilical Arteries (PMID 35321852)
- Nitroprusside inhibits the reaction [Histamine results in increased vasoconstriction], in Umbilical Arteries (PMID 35321852)
- Nitroprusside promotes the reaction [tetrabromobisphenol A inhibits the reaction [Histamine results in increased vasoconstriction]], in Umbilical Arteries (PMID 35321852)
- tetrabromobisphenol A inhibits the reaction [Histamine results in increased vasoconstriction], in Umbilical Arteries (PMID 35321852)
- Cetirizine inhibits the reaction [Histamine results in increased vasodilation], in Skin (PMID 1382539)
- Histamine results in increased vasodilation, in Fingers, Blood Vessels (PMID 6117377)
- Histamine results in increased vasodilation, in Skin (PMID 1382539)
